tryptophan 6-halogenase
KEGG ortholog K22694
Symbol: sttH
EC: 1.14.19.59

[Functional classification]
  KEGG Orthology (KO) > Not Included in Pathway or Brite > Unclassified: metabolism > Enzymes with EC numbers
  Enzymes > 1. Oxidoreductases > 1.14  Acting on paired donors, with incorporation or reduction of molecular oxygen > 1.14.19  With oxidation of a pair of donors resulting in the reduction of O2 to two molecules of water > 1.14.19.59  tryptophan 6-halogenase

[Cross-references]
  COG: COG0665

[References]
  Zeng J and Zhan J. Characterization of a tryptophan 6-halogenase from Streptomyces toxytricini. Biotechnol Lett 33:1607-13 (2011) doi:10.1007/s10529-011-0595-7
  Milbredt D et al. A tryptophan 6-halogenase and an amidotransferase are involved in thienodolin biosynthesis. Chembiochem 15:1011-20 (2014) doi:10.1002/cbic.201400016
